Compound: 1D-myo-Inositol 1,4-bisphosphate
KEGG compound C01220
Also called: D-myo-Inositol 1,4-bisphosphate; myo-Inositol 1,4-bisphosphate; Inositol 1,4-bisphosphate

Properties:
Formula: C6H14O12P2
Exact mass: 339.9961
Mol weight: 340.12

Reactions:
1D-myo-Inositol 1,4-bisphosphate + H2O <=> myo-Inositol 4-phosphate + Orthophosphate (R03393, EC 3.1.3.57)
D-myo-Inositol 1,4,5-trisphosphate + H2O <=> 1D-myo-Inositol 1,4-bisphosphate + Orthophosphate (R03394, EC 3.1.3.56)
1-Phosphatidyl-1D-myo-inositol 4-phosphate + H2O <=> 1D-myo-Inositol 1,4-bisphosphate + 1,2-Diacyl-sn-glycerol (R10952, EC 3.1.4.11)

Pathways:
Inositol phosphate metabolism (map00562)
Metabolic pathways (map01100)
Phosphatidylinositol signaling system (map04070)

Cross-references:
CAS: 74465-19-3
PubChem: 4442
ChEBI: 17816 191032
KNApSAcK: C00007484
J-GLOBAL: J281.780B
